Curated chemical-gene interactions, Comparative Toxicogenomics Database
Organism: Homo sapiens

The compound results in increased expression of mRNA:
- AHR, FOS, GSTA1 (PMID 18329192)
- CYP1A2, CYP3A4 (PMID 15977188)
- CYP1A1 (PMID 15111621)
- CYP1B1 (PMID 20631054)
- CYP2S1 (PMID 16054184)

The compound results in decreased expression of mRNA:
- CDKN2A, RB1, TP53 (PMID 15111621)
- GNMT, PLK3, PPM1D (PMID 22100608)

The compound results in increased mutagenesis of gene:
- CENPF, ETS2, TTN, ZNF408 (PMID 30477169)

The compound results in increased expression of protein:
- CYP1A2, CYP3A4 (PMID 15977188)
- FSHB (PMID 21262597)
- THPO (PMID 12948893)

The compound results in decreased expression of protein:
- CDKN2A, TP53 (PMID 15111621)
- INHBB (PMID 21262597)

The compound results in increased methylation of promoter:
- CDKN2A (PMID 15111621)

The compound results in increased expression of:
- CYP2S1 (PMID 15608128)

The compound binds to protein:
- ESR1 (PMID 10492897)

The compound results in decreased methylation of gene:
- FOXK2 (PMID 32522586)

Interactions in context:
- AHR protein affects the reaction [the compound results in decreased expression of CDKN2A mRNA] (PMID 15111621)
- AHR protein affects the reaction [the compound results in decreased expression of TP53 mRNA] (PMID 15111621)
- [the compound binds to and results in increased activity of AHR protein] which results in increased expression of TNF (PMID 15792794)
- the compound promotes the reaction [AHR protein binds to CYP1A1 enhancer] (PMID 20631054)
- the compound promotes the reaction [AHR protein binds to CYP1B1 enhancer] (PMID 20631054)
- AHRR gene polymorphism results in increased susceptibility to the compound (PMID 15474075, 15758562)
- AHRR protein polymorphism results in increased susceptibility to the compound (PMID 11835227)
- 3'-methoxy-4'-nitroflavone inhibits the reaction [the compound results in decreased expression of CDKN2A mRNA] (PMID 15111621)
- 3'-methoxy-4'-nitroflavone inhibits the reaction [the compound results in decreased expression of CDKN2A protein] (PMID 15111621)
- 3'-methoxy-4'-nitroflavone inhibits the reaction [the compound results in increased expression of CYP1A1 mRNA] (PMID 15111621)
- Arsenic Trioxide inhibits the reaction [the compound results in increased activity of CYP1A1 protein] (PMID 12490585)
- CYP1A1 protein results in increased hydroxylation of the compound metabolite (PMID 15258113)
- the compound promotes the reaction [KAT2B protein binds to CYP1A1 enhancer] (PMID 20631054)
- the compound promotes the reaction [KAT2B protein binds to CYP1B1 enhancer] (PMID 20631054)
- GSTM1 gene mutant form results in increased susceptibility to the compound (PMID 27939992)
- 3'-methoxy-4'-nitroflavone inhibits the reaction [the compound results in decreased expression of TP53 mRNA] (PMID 15111621)
- 3'-methoxy-4'-nitroflavone inhibits the reaction [the compound results in decreased expression of TP53 protein] (PMID 15111621)
- the compound affects the expression of and affects the secretion of TSHB protein (PMID 19750101)

Effects on cell and tissue processes:
- the compound affects DNA methylation on cytosine within a CG sequence, in Spermatozoa (PMID 32522586)
- the compound results in decreased DNA methylation on cytosine within a CG sequence, in Spermatozoa (PMID 31665024)
- the compound results in decreased flagellated sperm motility, in Semen, Spermatozoa (PMID 21262597)
- the compound affects positive regulation of transcription initiation by RNA polymerase II, in Hepatocytes, Cells, Cultured (PMID 23419638)
- the compound affects regulation of thyroid-stimulating hormone secretion, in Serum (PMID 19750101)
- the compound results in decreased spermatogenesis, in Semen, Spermatozoa (PMID 21262597)
- the compound affects telomere maintenance, in Blood (PMID 26452299)
- the compound affects thyroid hormone metabolic process, in Serum (PMID 19750101)
- the compound results in increased xenobiotic metabolic process, in Tissues (PMID 27067104)
- [the compound results in increased xenobiotic metabolic process] which results in increased chemical synthesis of 3-hydroxymethylantipyrine, in Urine (PMID 27067104)

Compound: Dioxins (MeSH D004147)
